MNXR184725: ent-cassadiene hydroxylase

Reaction: ent-cassa-12,15-diene + 3 Reduced flavin + 3 O2 = 3 Flavin + ent-3beta-hydroxycassa-12,15-dien-2-one + 4 H2O
Not balanced or not checked.
EC numbers: 1.14.14.69 (ent-cassadiene hydroxylase)

The same reaction in each source database:
- ModelSEED rxn42637: 3 O2 + ent-Cassa-12,15-diene + 3 Reduced flavin = 4 H2O + 3 H+ + 3 Flavin + ent-3beta-hydroxycassa-12,15-dien-2-one
